Regulator: UBAP2L
Type: protein
Organism: Homo sapiens
Identifier: Q14157
Protein name: Ubiquitin-associated protein 2-like

Targets:
UBAP2L up-regulates the activity of BMI1 by binding. PMID 25185265
UBAP2L up-regulates the activity of RNF2 by binding. PMID 25185265